LCAT, lecithin-cholesterol acyltransferase (Homo sapiens)
=========================================================

Lipid-related gene in the LIPID MAPS Proteome Database (LMP001118). Gene ID 3931. UniProt P04180.

Synonyms: -
Alternate names: phosphatidylcholine-sterol acyltransferase; phospholipid-cholesterol acyltransferase
Map Location: 16q22.1
EC Number: 2.3.1.43
Summary: This gene encodes the extracellular cholesterol esterifying enzyme, lecithin-cholesterol acyltransferase. The esterification of cholesterol is required for cholesterol transport. Mutations in this gene have been found to cause fish-eye disease as well as LCAT deficiency. [provided by RefSeq, Jul 2008]
Biophysicochemical Properties: Kinetic parameters: KM=0.97 mM for LDL ; KM=0.4 mM for HDL(2) ; KM=0.10 mM for HDL(3) ; Vmax=8.3 mmol/min/mg enzyme with LDL as substrate ; Vmax=0.58 mmol/min/mg enzyme with HDL(2) as substrate ; Vmax=2.0 mmol/min/mg enzyme with HDL(3) as substrate ; Note=Affinity for LDL is 2.3 to 4-fold lower than for HDL. Relative reactivities are 16% for HDL(3), 1.3% for HDL(2) and 6.5% for LDL.;
Catalytic Activity: Phosphatidylcholine + a sterol = 1- acylglycerophosphocholine + a sterol ester. {ECO
Disease: Fish-eye disease (FED) [MIM
Disease: Lecithin-cholesterol acyltransferase deficiency (LCATD) [MIM
Enzyme Regulation: APOA1 is the most potent activator in plasma. Also activated by APOE, APOC1 and APOA4.
Function: Central enzyme in the extracellular metabolism of plasma lipoproteins. Synthesized mainly in the liver and secreted into plasma where it converts cholesterol and phosphatidylcholines (lecithins) to cholesteryl esters and lysophosphatidylcholines on the surface of high and low density lipoproteins (HDLs and LDLs). The cholesterol ester is then transported back to the liver. Has a preference for plasma 16:0-18:2 or 18:O-18:2 phosphatidylcholines. Also produced in the brain by primary astrocytes, and esterifies free cholesterol on nascent APOE-containing lipoproteins secreted from glia and influences cerebral spinal fluid (CSF) APOE- and APOA1 levels. Together with APOE and the cholesterol transporter ABCA1, plays a key role in the maturation of glial-derived, nascent lipoproteins. Required for remodeling high-density lipoprotein particles into their spherical forms.
Ptm: O- and N-glycosylated. O-glycosylation on Thr-431 and Ser-433 consists of sialylated galactose beta 1-->3N-acetylgalactosamine structures. N-glycosylated sites contain sialylated triantennary and/or biantennary complex structures.
Similarity: Belongs to the AB hydrolase superfamily. Lipase family.
Subcellular Location: Secreted . Note=Secreted into blood plasma. Produced in astrocytes and secreted into cerebral spinal fluid (CSF).
Tissue Specificity: Expressed mainly in brain, liver and testes. Secreted into plasma and cerebral spinal fluid. Expressed in Hep- G2 cell line. {ECO
KEGG pathways: Glycerophospholipid metabolism
Reactome pathways: HDL-mediated lipid transport; Lipoprotein metabolism
GO function: apolipoprotein A-I binding (IPI); phosphatidylcholine-sterol O-acyltransferase activity (NAS)
GO process: cholesterol esterification (IDA); cholesterol homeostasis (IDA); cholesterol metabolic process (IDA); cholesterol transport (IDA); high-density lipoprotein particle remodeling (IDA); lipoprotein biosynthetic process (IEA); lipoprotein metabolic process (TAS); phosphatidylcholine biosynthetic process (IDA); phospholipid metabolic process (IDA); regulation of high-density lipoprotein particle assembly (IEA); reverse cholesterol transport (IDA); small molecule metabolic process (TAS); very-low-density lipoprotein particle remodeling (IDA)
GO component: extracellular region (TAS); extracellular space (IDA); extracellular vesicular exosome (IDA); high-density lipoprotein particle (IDA)
Domains: Alpha/Beta hydrolase fold; Lecithin:cholesterol/phospholipid:diacylglycerol acyltransferase